Propane Degradation (MetaCyc pathway class)

ModelSEED biochemistry holds 7 reactions in this class.

Broader classes: Carbohydrate Degradation; Degradation/Utilization/Assimilation

Pathways whose reactions all fall in this class (2):
- propane degradation I (4 reactions)
- propane degradation II (5 reactions)